Relations between molecules in a Homo sapiens pathway from PathBank.
The pairs below are inferred automatically from reactions and complexes. Any citations are for those, not for the pair itself.

CDO1 catalyses a step that precedes the step catalysed by GOT1 [PMID 3346220, 14514920, 17135237].
CTH catalyses a step that precedes the step catalysed by CARS1 [PMID 10212249, 11347887, 19261609]; CDO1 [PMID 10212249, 10727430, 14514920, 15189131, 17135237, 19261609]; GCLC, GCLM [PMID 7826375, 9675072, 10212249, 10515893, 10727430, 10733484 and 3 more]; GOT1 [PMID 7113743, 10212249, 10727430, 15189131, 19261609, 23600844 and 1 more]; LDHA [PMID 10108, 21765, 6461656, 10727430, 11276087, 15189131 and 2 more].
CTNS catalyses a step that precedes the step catalysed by GCLC, GCLM.
GOT1 catalyses a step that precedes the step catalysed by CARS1, CTH; CDO1 [PMID 7113743, 14514920, 15189131]; GCLC, GCLM [PMID 2225456, 2241899, 3346220, 6930651, 7113743, 7460273 and 10 more]; MPST [PMID 4828222, 7113743, 15189131, 16107337].
LDHA catalyses a step that precedes the step catalysed by GOT1 [PMID 7054184, 7113743, 15189131]; MPST [PMID 4828222, 7054184].
MPST catalyses a step that precedes the step catalysed by LDHA [PMID 2440048, 4828222, 11276087, 11377399, 15240094, 16107337].
3-Mercaptolactic acid is consumed under control of LDHA.
3-Mercapto-lactic acid is consumed under control of LDHA [PMID 7054184].
ATP is consumed under control of GCLC, GCLM.
L-glutamic acid is consumed under control of GCLC, GCLM, GOT1.
3-mercaptopyruvic acid is consumed under control of GOT1; MPST [PMID 3526995, 10506943, 18855522, 18872649, 19605461, 19625201 and 9 more].
cyanide is consumed under control of MPST.
L-cysteine is consumed under control of CARS1, CTH, GCLC, GCLM; CDO1 [PMID 14514920]; GOT1 [PMID 7113743, 15189131].
Each of 2-oxoglutaric acid, L-cysteine-S-dioxide is consumed under control of GOT1.
Each of 3-Mercaptolactic acid, 3-Mercapto-lactic acid is used to produce 3-mercaptopyruvic acid.
ATP is used to produce ADP, L-gamma-glutamyl-L-cysteine, phosphoric acid.
L-glutamic acid is used to produce 2-oxoglutaric acid, ADP, L-cysteine, L-gamma-glutamyl-L-cysteine, phosphoric acid.
3-mercaptopyruvic acid is used to produce 2-oxoglutaric acid, L-cysteine, pyruvic acid; thiocyanate [PMID 3526995, 10506943, 18872649, 19625201, 20705081, 21285466 and 3 more].
3-sulfinylpyruvic acid is used to produce pyruvic acid, sulfite.
cyanide is used to produce pyruvic acid, thiocyanate.
L-cysteine is used to produce 3-mercaptopyruvic acid, ADP, L-cysteine-S-dioxide, L-gamma-glutamyl-L-cysteine, L-glutamic acid, ammonia, hydrogen sulfide, phosphoric acid, pyruvic acid; adenosine 5'-monophosphate [PMID 911815, 1874447, 1998498, 2176490, 2785919, 3170595 and 23 more].
2-oxoglutaric acid is used to produce 3-mercaptopyruvic acid, 3-sulfinylpyruvic acid, L-glutamic acid.
L-cysteine-S-dioxide is used to produce 3-sulfinylpyruvic acid, L-glutamic acid.
CARS1 controls production of adenosine 5'-monophosphate.
CDO1 controls production of L-cysteine-S-dioxide.
CTH controls production of ammonia [PMID 6456763, 10212249, 11578145, 16037612, 16444005, 17451884 and 2 more]; hydrogen sulfide [PMID 18029544, 19261609, 23600844]; pyruvic acid.
Each of GCLC, GCLM controls production of ADP, L-gamma-glutamyl-L-cysteine, phosphoric acid.
GOT1 controls production of 2-oxoglutaric acid, 3-mercaptopyruvic acid, L-glutamic acid; 3-sulfinylpyruvic acid [PMID 3346220]; L-cysteine [PMID 7113743, 15189131].
LDHA controls production of 3-mercaptopyruvic acid.
MPST controls production of thiocyanate [PMID 3526995, 4828222, 10506943, 12871026, 18872649, 19625201 and 6 more]; pyruvic acid.
ATP reacts with L-cysteine, L-glutamic acid.
L-glutamic acid reacts with 3-mercaptopyruvic acid, L-cysteine.
3-mercaptopyruvic acid reacts with cyanide.
L-cysteine reacts with 2-oxoglutaric acid.
2-oxoglutaric acid reacts with L-cysteine-S-dioxide.
CTNS controls transport of the chemical L-cysteine.
Found in complexes with one another: GCLC, GCLM [PMID 9675072, 9841880, 14681455, 21657237].

Genes (9): CARS1, CDO1, CTH, CTNS, GCLC, GCLM, GOT1, LDHA, MPST
Small molecules (19): 2-oxoglutaric acid; 3-Mercapto-lactic acid; 3-Mercaptolactic acid; 3-mercaptopyruvic acid; 3-sulfinylpyruvic acid; ADP; ATP; L-cysteine; L-cysteine-S-dioxide; L-gamma-glutamyl-L-cysteine; L-glutamic acid; adenosine 5'-monophosphate; ammonia; cyanide; hydrogen sulfide; phosphoric acid; pyruvic acid; sulfite; thiocyanate

Pathway: beta-Mercaptolactate-Cysteine Disulfiduria